MNXR171471: [histone H3]-lysine(4) N-trimethyltransferase

Reaction: N(6),N(6),N(6)-trimethyl-L-lysyl(4)-[histone H3] + 3 S-adenosyl-L-homocysteine = L-lysyl(4)-[histone H3] + 3 S-adenosyl-L-methionine
Not balanced or not checked.
EC numbers: 2.1.1.354 ([histone H3]-lysine(4) N-trimethyltransferase)

The same reaction in each source database:
- Rhea 60260: L-lysyl(4)-[histone H3] + 3 S-adenosyl-L-methionine = N(6),N(6),N(6)-trimethyl-L-lysyl(4)-[histone H3] + 3 S-adenosyl-L-homocysteine + 3 H(+)
